Relations of Homo sapiens ZFHX4 in Comparative Toxicogenomics Database, through Pathway Commons
Gene-to-gene relations here were derived automatically, often by joining two papers through a shared chemical. They need not mean that one gene acts on the other.

ZFHX4 has its expression controlled by INS [PMID 28628672]; NOG [PMID 27188386].
ZFHX4 is affected by 3-isobutyl-1-methyl-7H-xanthine [PMID 28628672]; 4,4'-sulfonyldiphenol [PMID 28628672]; Aflatoxin B2 alpha [PMID 30157460]; Arsenic [PMID 25304211]; CGP 52608 [PMID 28238834]; FR900359 [PMID 37730182]; aflatoxin B1 [PMID 27153756, 30157460]; aristolochic acid A [PMID 33212167]; atrazine [PMID 22378314, 31315571]; benzo[a]pyrene [PMID 22316170, 27901495]; benzo[a]pyrene diol epoxide I [PMID 20382639]; bisphenol A [PMID 28628672, 31601247, 33376534]; bisphenol F [PMID 28628672]; cadmium atom [PMID 35301059]; calcitriol [PMID 26485663]; cisplatin [PMID 27392435]; crotonaldehyde [PMID 20471460]; cytarabine [PMID 21198554]; dexamethasone [PMID 28628672]; dorsomorphin [PMID 27188386]; doxorubicin [PMID 29803840]; folic acid [PMID 21867686, 25629700]; fulvestrant [PMID 31601247]; geldanamycin [PMID 26705709]; indometacin [PMID 28628672].
ZFHX4 is affected by melphalan [PMID 22363485]; methotrexate [PMID 24449571]; methylmercury chloride [PMID 28001369]; nickel atom [PMID 25583101]; nickel sulfate [PMID 22714537]; perfluorooctane-1-sulfonic acid [PMID 27153767]; potassium chromate [PMID 22714537]; sunitinib [PMID 31533062]; temozolomide [PMID 31758290]; trichostatin A [PMID 24935251, 26272509, 27188386]; triclosan [PMID 30510588]; urethane [PMID 28818685]; valproic acid [PMID 23179753, 23527032, 24383497, 24935251, 26272509, 27188386 and 2 more]; vorinostat [PMID 27188386].
ZFHX4 is in a complex with RORA.